Compound: Asperlicin C
KEGG compound C21147

[Properties]
* Formula: C25H18N4O2
* Exact mass: 406.1430
* Mol weight: 406.43

[Reactions]
* Asperlicin C + NADH + H+ + Oxygen <=> Asperlicin E + NAD+ + H2O (R11156, EC 1.14.13.216)
* Asperlicin C + NADPH + H+ + Oxygen <=> Asperlicin E + NADP+ + H2O (R11157, EC 1.14.13.216)

[Cross-references]
* CAS: 93413-06-0
* PubChem: 313046627
